Curated chemical-gene interactions, Comparative Toxicogenomics Database (part 4 of 22)
Organism: Rattus norvegicus

- [the compound deficiency co-treated with Blood Glucose deficiency co-treated with Particulate Matter] results in decreased expression of CEP55 mRNA (PMID 33729688)
- [dan-shen root extract co-treated with Andrographis paniculata extract] inhibits the reaction [[the compound deficiency co-treated with Blood Glucose deficiency co-treated with Particulate Matter] results in decreased expression of CES2A mRNA] (PMID 33729688)
- [the compound deficiency co-treated with Blood Glucose deficiency co-treated with Particulate Matter] results in decreased expression of CES2A mRNA (PMID 33729688)
- [the compound deficiency co-treated with Blood Glucose deficiency co-treated with Particulate Matter] results in increased expression of CFAP157 mRNA (PMID 33729688)
- CHAC1 protein results in decreased susceptibility to [the compound deficiency co-treated with Glucose deficiency] (PMID 21124846)
- [the compound deficiency co-treated with Blood Glucose deficiency co-treated with Particulate Matter] results in increased expression of CHI3L1 mRNA (PMID 33729688)
- [Blood Glucose deficiency co-treated with the compound deficiency] results in increased expression of CHI3L3 mRNA (PMID 29560022)
- HU 308 promotes the reaction [[Blood Glucose deficiency co-treated with the compound deficiency] results in increased expression of CHI3L3 mRNA] (PMID 29560022)
- iodopravadoline inhibits the reaction [peoniflorin promotes the reaction [[Blood Glucose deficiency co-treated with the compound deficiency] results in increased expression of CHI3L3 mRNA]] (PMID 29560022)
- peoniflorin promotes the reaction [[Blood Glucose deficiency co-treated with the compound deficiency] results in increased expression of CHI3L3 mRNA] (PMID 29560022)
- CHKB protein results in decreased susceptibility to [the compound deficiency co-treated with Glucose deficiency] (PMID 21124846)
- [dan-shen root extract co-treated with Andrographis paniculata extract] inhibits the reaction [[the compound deficiency co-treated with Blood Glucose deficiency co-treated with Particulate Matter] results in decreased expression of CHRDL1 mRNA] (PMID 33729688)
- [the compound deficiency co-treated with Blood Glucose deficiency co-treated with Particulate Matter] results in decreased expression of CHRDL1 mRNA (PMID 33729688)
- [the compound deficiency co-treated with Blood Glucose deficiency co-treated with Particulate Matter] results in increased expression of CHRDL2 mRNA (PMID 33729688)
- [the compound deficiency co-treated with Blood Glucose deficiency co-treated with Particulate Matter] results in increased expression of CHST1 mRNA (PMID 33729688)
- [the compound deficiency co-treated with Blood Glucose deficiency co-treated with Particulate Matter] results in increased expression of CHST11 mRNA (PMID 33729688)
- [dan-shen root extract co-treated with Andrographis paniculata extract] inhibits the reaction [[the compound deficiency co-treated with Blood Glucose deficiency co-treated with Particulate Matter] results in decreased expression of CKAP2L mRNA] (PMID 33729688)
- [the compound deficiency co-treated with Blood Glucose deficiency co-treated with Particulate Matter] results in decreased expression of CKAP2L mRNA (PMID 33729688)
- [[the compound deficiency co-treated with Blood Glucose deficiency] co-treated with [the compound co-treated with Blood Glucose]] results in increased secretion of [CKM protein binds to CKB protein] (PMID 34351043)
- PHLDA3 protein promotes the reaction [[[the compound deficiency co-treated with Blood Glucose deficiency] co-treated with [the compound co-treated with Blood Glucose]] results in increased secretion of [CKM protein binds to CKB protein]] (PMID 34351043)
- [the compound deficiency co-treated with Blood Glucose deficiency co-treated with Particulate Matter] results in increased expression of CLCF1 mRNA (PMID 33729688)
- [the compound deficiency co-treated with Blood Glucose deficiency co-treated with Particulate Matter] results in decreased expression of CLEC11A mRNA (PMID 33729688)
- [the compound deficiency co-treated with Blood Glucose deficiency co-treated with Particulate Matter] results in decreased expression of CLEC3B mRNA (PMID 33729688)
- [the compound deficiency co-treated with Blood Glucose deficiency co-treated with Particulate Matter] results in increased expression of CLEC4B2 mRNA (PMID 33729688)
- [the compound deficiency co-treated with Blood Glucose deficiency co-treated with Particulate Matter] results in increased expression of CLEC4D mRNA (PMID 33729688)
- [the compound deficiency co-treated with Blood Glucose deficiency co-treated with Particulate Matter] results in increased expression of CLEC4E mRNA (PMID 33729688)
- [the compound deficiency co-treated with Blood Glucose deficiency co-treated with Particulate Matter] results in increased expression of CLEC5A mRNA (PMID 33729688)
- [the compound deficiency co-treated with Blood Glucose deficiency co-treated with Particulate Matter] results in increased expression of CLEC7A mRNA (PMID 33729688)
- Quercetin inhibits the reaction [the compound deficiency results in increased expression of CLSPN mRNA] (PMID 26476374)
- [dan-shen root extract co-treated with Andrographis paniculata extract] inhibits the reaction [[the compound deficiency co-treated with Blood Glucose deficiency co-treated with Particulate Matter] results in decreased expression of CMPK2 mRNA] (PMID 33729688)
- [the compound deficiency co-treated with Blood Glucose deficiency co-treated with Particulate Matter] results in decreased expression of CMPK2 mRNA (PMID 33729688)
- [Blood Glucose deficiency co-treated with the compound deficiency] results in increased expression of CNR2 mRNA (PMID 29560022)
- [Blood Glucose deficiency co-treated with the compound deficiency] results in increased expression of CNR2 protein (PMID 29560022)
- HU 308 promotes the reaction [[Blood Glucose deficiency co-treated with the compound deficiency] results in increased expression of CNR2 mRNA] (PMID 29560022)
- HU 308 promotes the reaction [[Blood Glucose deficiency co-treated with the compound deficiency] results in increased expression of CNR2 protein] (PMID 29560022)
- iodopravadoline inhibits the reaction [[Blood Glucose deficiency co-treated with the compound deficiency] results in increased expression of CNR2 protein] (PMID 29560022)
- iodopravadoline inhibits the reaction [peoniflorin promotes the reaction [[Blood Glucose deficiency co-treated with the compound deficiency] results in increased expression of CNR2 mRNA]] (PMID 29560022)
- iodopravadoline inhibits the reaction [peoniflorin promotes the reaction [[Blood Glucose deficiency co-treated with the compound deficiency] results in increased expression of CNR2 protein]] (PMID 29560022)
- [the compound deficiency co-treated with Blood Glucose deficiency co-treated with Particulate Matter] results in increased expression of CNR2 mRNA (PMID 33729688)
- peoniflorin promotes the reaction [[Blood Glucose deficiency co-treated with the compound deficiency] results in increased expression of CNR2 mRNA] (PMID 29560022)
- peoniflorin promotes the reaction [[Blood Glucose deficiency co-treated with the compound deficiency] results in increased expression of CNR2 protein] (PMID 29560022)
- [the compound deficiency co-treated with Blood Glucose deficiency] results in increased expression of COBLL1 mRNA (PMID 34355838)
- [the compound deficiency co-treated with Blood Glucose deficiency co-treated with Particulate Matter] results in increased expression of COL12A1 mRNA (PMID 33729688)
- [the compound deficiency co-treated with Blood Glucose deficiency co-treated with Particulate Matter] results in decreased expression of COL14A1 mRNA (PMID 33729688)
- [the compound deficiency co-treated with Blood Glucose deficiency co-treated with Particulate Matter] results in increased expression of COL18A1 mRNA (PMID 33729688)
- [dan-shen root extract co-treated with Andrographis paniculata extract] inhibits the reaction [[the compound deficiency co-treated with Blood Glucose deficiency co-treated with Particulate Matter] results in decreased expression of COL1A1 mRNA] (PMID 33729688)
- [the compound deficiency co-treated with Blood Glucose deficiency co-treated with Particulate Matter] results in decreased expression of COL1A1 mRNA (PMID 33729688)
- [Paraquat co-treated with the compound] results in increased expression of COL1A1 mRNA (PMID 12882763)
- [the compound deficiency co-treated with Blood Glucose deficiency co-treated with Particulate Matter] results in decreased expression of COL1A2 mRNA (PMID 33729688)
- epigallocatechin gallate inhibits the reaction [the compound deficiency results in increased expression of COL3A1 mRNA] (PMID 28478070)
- [the compound deficiency results in increased susceptibility to epigallocatechin gallate] which results in decreased expression of COL3A1 mRNA (PMID 28478070)
- COMMD9 protein results in decreased susceptibility to [the compound deficiency co-treated with Glucose deficiency] (PMID 21124846)
- [Blood Glucose deficiency co-treated with the compound deficiency] results in decreased expression of COX1 mRNA (PMID 27693381)
- [Blood Glucose deficiency co-treated with the compound deficiency] results in decreased expression of COX1 protein (PMID 27693381)
- COX10 protein affects the reaction [the compound deficiency results in increased expression of EPAS1 protein] (PMID 18353899)
- COX5B protein results in decreased susceptibility to [the compound deficiency co-treated with Glucose deficiency] (PMID 21124846)
- [the compound deficiency co-treated with Blood Glucose deficiency co-treated with Particulate Matter] results in increased expression of CPNE6 mRNA (PMID 33729688)
- ifenprodil inhibits the reaction [[the compound deficiency co-treated with Carbon Dioxide] results in decreased phosphorylation of CREB1 protein] (PMID 24718106)
- Lovastatin inhibits the reaction [[the compound deficiency co-treated with Carbon Dioxide] results in decreased phosphorylation of CREB1 protein] (PMID 24718106)
- N-(2-(4-bromocinnamylamino)ethyl)-5-isoquinolinesulfonamide inhibits the reaction [[the compound co-treated with Glucose deficiency co-treated with 2-(4-methoxyphenyl)ethyl-2-acetamido-2-deoxyglucopyranoside] results in increased phosphorylation of CREB1 protein] (PMID 24726522)
- [the compound co-treated with Glucose deficiency co-treated with 2-(4-methoxyphenyl)ethyl-2-acetamido-2-deoxyglucopyranoside] results in increased phosphorylation of CREB1 protein (PMID 24726522)
- [the compound deficiency co-treated with Blood Glucose deficiency] results in decreased phosphorylation of CREB1 protein (PMID 34174262)
- [the compound deficiency co-treated with Carbon Dioxide] results in decreased phosphorylation of CREB1 protein (PMID 24718106)
- Prasugrel Hydrochloride inhibits the reaction [[the compound deficiency co-treated with Blood Glucose deficiency] results in decreased phosphorylation of CREB1 protein] (PMID 34174262)
- [the compound deficiency co-treated with Blood Glucose deficiency co-treated with Particulate Matter] results in increased expression of CRELD2 mRNA (PMID 33729688)
- CRMP1 protein results in decreased susceptibility to [the compound deficiency co-treated with Glucose deficiency] (PMID 21124846)
- [dan-shen root extract co-treated with Andrographis paniculata extract] inhibits the reaction [[the compound deficiency co-treated with Blood Glucose deficiency co-treated with Particulate Matter] results in decreased expression of CRYL1 mRNA] (PMID 33729688)
- [the compound deficiency co-treated with Blood Glucose deficiency co-treated with Particulate Matter] results in decreased expression of CRYL1 mRNA (PMID 33729688)
- [Nitrites co-treated with the compound deficiency] results in increased activity of CS protein (PMID 22892143)
- N-(N-(3,5-difluorophenacetyl)alanyl)phenylglycine tert-butyl ester inhibits the reaction [the compound deficiency results in increased expression of CSF1 mRNA] (PMID 24223152)
- [the compound deficiency co-treated with Blood Glucose deficiency co-treated with Particulate Matter] results in increased expression of CSF2RB mRNA (PMID 33729688)
- [the compound deficiency co-treated with Blood Glucose deficiency co-treated with Particulate Matter] results in increased expression of CSF3R mRNA (PMID 33729688)
- [the compound deficiency co-treated with Blood Glucose deficiency co-treated with Particulate Matter] results in decreased expression of CSPG4B mRNA (PMID 33729688)
- [dan-shen root extract co-treated with Andrographis paniculata extract] inhibits the reaction [[the compound deficiency co-treated with Blood Glucose deficiency co-treated with Particulate Matter] results in decreased expression of CXCL10 mRNA] (PMID 33729688)
- [the compound deficiency co-treated with Blood Glucose deficiency co-treated with Particulate Matter] results in decreased expression of CXCL10 mRNA (PMID 33729688)
- Edaravone inhibits the reaction [the compound deficiency results in increased expression of and results in increased secretion of CXCL12 protein] (PMID 18803305)
- the compound deficiency results in increased expression of and results in increased secretion of CXCL12 protein (PMID 18803305)
- SDC2 protein promotes the reaction [the compound deficiency results in increased expression of and results in increased secretion of CXCL12 protein] (PMID 18803305)
- [the compound deficiency co-treated with Blood Glucose deficiency co-treated with Particulate Matter] results in decreased expression of CXCL17 mRNA (PMID 33729688)
- [the compound deficiency co-treated with Blood Glucose deficiency co-treated with Particulate Matter] results in increased expression of CXCL2 mRNA (PMID 33729688)
- Quercetin inhibits the reaction [the compound deficiency results in increased expression of CXCL2 mRNA] (PMID 26476374)
- [the compound deficiency co-treated with Blood Glucose deficiency co-treated with Particulate Matter] results in increased expression of CXCL3 mRNA (PMID 33729688)
- [the compound deficiency co-treated with Blood Glucose deficiency co-treated with Particulate Matter] results in decreased expression of CXCL9 mRNA (PMID 33729688)
- [the compound deficiency co-treated with Blood Glucose deficiency co-treated with Particulate Matter] results in increased expression of CXCR2 mRNA (PMID 33729688)
- Quercetin inhibits the reaction [the compound deficiency results in increased expression of CXCR4 mRNA] (PMID 26476374)
- Quercetin inhibits the reaction [the compound deficiency results in increased expression of CXCR4 protein] (PMID 26476374)
- Resveratrol inhibits the reaction [the compound deficiency results in increased expression of CYBB mRNA] (PMID 24492474)
- Resveratrol inhibits the reaction [the compound deficiency results in increased expression of CYBB protein] (PMID 24492474)
- (2-isopropyl-5-methylcyclohexyl) diphenylphosphine oxide inhibits the reaction [[Apigenin co-treated with the compound deficiency] results in increased expression of CYCS protein] (PMID 31930969)
- [Apigenin co-treated with the compound deficiency] results in increased expression of CYCS protein (PMID 31930969)
- HIF1A protein inhibits the reaction [[Apigenin co-treated with the compound deficiency] results in increased expression of CYCS protein] (PMID 31930969)
- norwogonin inhibits the reaction [the compound deficiency results in increased expression of CYCS mRNA] (PMID 33413359)
- norwogonin inhibits the reaction [the compound deficiency results in increased expression of CYCS protein] (PMID 33413359)
- Rutin inhibits the reaction [the compound deficiency results in increased expression of CYCS mRNA] (PMID 33413359)
- Rutin inhibits the reaction [the compound deficiency results in increased expression of CYCS protein] (PMID 33413359)
- [1-aminobenzotriazole co-treated with the compound] results in increased activity of CYP1A1 protein (PMID 10640292)
- 1-aminobenzotriazole inhibits the reaction [the compound results in increased activity of CYP1A1 protein] (PMID 10640292)
- [Benzo(a)pyrene co-treated with the compound] affects the expression of CYP1A1 protein (PMID 24657529)
- Hemin inhibits the reaction [[[[the compound deficiency co-treated with Blood Glucose deficiency] co-treated with [the compound co-treated with Blood Glucose]] co-treated with Ethanol] results in decreased expression of CYP1A1 protein] (PMID 26747958)
- Hemin inhibits the reaction [[[the compound deficiency co-treated with Blood Glucose deficiency] co-treated with [the compound co-treated with Blood Glucose]] results in decreased expression of CYP1A1 protein] (PMID 26747958)
- the compound deficiency affects the reaction [CYP1A1 protein results in increased metabolism of aristolochic acid I] (PMID 26845733)
- [[[[the compound deficiency co-treated with Blood Glucose deficiency] co-treated with [the compound co-treated with Blood Glucose]] co-treated with Ethanol] co-treated with zinc protoporphyrin] results in increased expression of CYP1A1 protein (PMID 26747958)
- [[[the compound deficiency co-treated with Blood Glucose deficiency] co-treated with [the compound co-treated with Blood Glucose]] co-treated with Ethanol] results in decreased expression of CYP1A1 protein (PMID 26747958)
- [[the compound deficiency co-treated with Blood Glucose deficiency] co-treated with [the compound co-treated with Blood Glucose]] results in decreased expression of CYP1A1 protein (PMID 26747958)
- the compound deficiency inhibits the reaction [Tetrachlorodibenzodioxin results in increased expression of CYP1A1 mRNA] (PMID 10570039)
- the compound deficiency inhibits the reaction [Tetrachlorodibenzodioxin results in increased expression of CYP1A1 protein] (PMID 10570039)
- the compound inhibits the reaction [Benzo(a)pyrene results in increased expression of CYP1A1 mRNA] (PMID 24657529)
- the compound results in increased expression of and results in increased activity of CYP1A1 protein (PMID 10640292)
- [1-aminobenzotriazole co-treated with the compound] results in increased activity of CYP1A2 protein (PMID 10640292)
- Hemin inhibits the reaction [[[[the compound deficiency co-treated with Blood Glucose deficiency] co-treated with [the compound co-treated with Blood Glucose]] co-treated with Ethanol] results in decreased expression of CYP1A2 protein] (PMID 26747958)
- Hemin inhibits the reaction [[[the compound deficiency co-treated with Blood Glucose deficiency] co-treated with [the compound co-treated with Blood Glucose]] results in decreased expression of CYP1A2 protein] (PMID 26747958)
- [the compound co-treated with 1-aminobenzotriazole] results in increased expression of CYP1A2 protein (PMID 10640292)
- the compound deficiency affects the reaction [CYP1A2 protein results in increased metabolism of aristolochic acid I] (PMID 26845733)
- [[[[the compound deficiency co-treated with Blood Glucose deficiency] co-treated with [the compound co-treated with Blood Glucose]] co-treated with Ethanol] co-treated with Hemin] results in decreased expression of CYP1A2 protein (PMID 26747958)
- [[[[the compound deficiency co-treated with Blood Glucose deficiency] co-treated with [the compound co-treated with Blood Glucose]] co-treated with Ethanol] co-treated with zinc protoporphyrin] results in increased expression of CYP1A2 protein (PMID 26747958)
- [[[the compound deficiency co-treated with Blood Glucose deficiency] co-treated with [the compound co-treated with Blood Glucose]] co-treated with Ethanol] results in decreased expression of CYP1A2 protein (PMID 26747958)
- [[the compound deficiency co-treated with Blood Glucose deficiency] co-treated with [the compound co-treated with Blood Glucose]] results in decreased expression of CYP1A2 protein (PMID 26747958)
- the compound inhibits the reaction [Benzo(a)pyrene results in increased expression of CYP1A2 mRNA] (PMID 24657529)
- [Benzo(a)pyrene co-treated with the compound] affects the expression of CYP1B1 protein (PMID 24657529)
- [the compound deficiency co-treated with Blood Glucose deficiency co-treated with Particulate Matter] results in decreased expression of CYP26B1 mRNA (PMID 33729688)
- [the compound deficiency co-treated with Blood Glucose deficiency co-treated with Particulate Matter] results in increased expression of CYP27B1 mRNA (PMID 33729688)
- Ethanol promotes the reaction [[[the compound deficiency co-treated with Blood Glucose deficiency] co-treated with [the compound co-treated with Blood Glucose]] results in decreased expression of CYP2B1 protein] (PMID 26747958)
- Hemin inhibits the reaction [[[[the compound deficiency co-treated with Blood Glucose deficiency] co-treated with [the compound co-treated with Blood Glucose]] co-treated with Ethanol] results in decreased expression of CYP2B1 protein] (PMID 26747958)
- Hemin inhibits the reaction [[[the compound deficiency co-treated with Blood Glucose deficiency] co-treated with [the compound co-treated with Blood Glucose]] results in decreased expression of CYP2B1 protein] (PMID 26747958)
- [the compound co-treated with N-benzyl-1-aminobenzotriazole] results in decreased activity of CYP2B1 protein (PMID 10640292)
- [[[[the compound deficiency co-treated with Blood Glucose deficiency] co-treated with [the compound co-treated with Blood Glucose]] co-treated with Ethanol] co-treated with Hemin] results in decreased expression of CYP2B1 protein (PMID 26747958)
- [[[[the compound deficiency co-treated with Blood Glucose deficiency] co-treated with [the compound co-treated with Blood Glucose]] co-treated with Ethanol] co-treated with zinc protoporphyrin] results in increased expression of CYP2B1 protein (PMID 26747958)
- [[[the compound deficiency co-treated with Blood Glucose deficiency] co-treated with [the compound co-treated with Blood Glucose]] co-treated with Ethanol] results in decreased expression of CYP2B1 protein (PMID 26747958)
- [[the compound deficiency co-treated with Blood Glucose deficiency] co-treated with [the compound co-treated with Blood Glucose]] results in decreased expression of CYP2B1 protein (PMID 26747958)
- Ethanol promotes the reaction [[[the compound deficiency co-treated with Blood Glucose deficiency] co-treated with [the compound co-treated with Blood Glucose]] results in increased expression of CYP2E1 mRNA] (PMID 26747958)
- Ethanol promotes the reaction [[[the compound deficiency co-treated with Blood Glucose deficiency] co-treated with [the compound co-treated with Blood Glucose]] results in increased expression of CYP2E1 protein] (PMID 26747958)
- Hemin inhibits the reaction [[[[the compound deficiency co-treated with Blood Glucose deficiency] co-treated with [the compound co-treated with Blood Glucose]] co-treated with Ethanol] results in increased expression of CYP2E1 mRNA] (PMID 26747958)
- Hemin inhibits the reaction [[[[the compound deficiency co-treated with Blood Glucose deficiency] co-treated with [the compound co-treated with Blood Glucose]] co-treated with Ethanol] results in increased expression of CYP2E1 protein] (PMID 26747958)
- Hemin inhibits the reaction [[[the compound deficiency co-treated with Blood Glucose deficiency] co-treated with [the compound co-treated with Blood Glucose]] results in increased expression of CYP2E1 mRNA] (PMID 26747958)
- Hemin inhibits the reaction [[[the compound deficiency co-treated with Blood Glucose deficiency] co-treated with [the compound co-treated with Blood Glucose]] results in increased expression of CYP2E1 protein] (PMID 26747958)
- [[[[the compound deficiency co-treated with Blood Glucose deficiency] co-treated with [the compound co-treated with Blood Glucose]] co-treated with Ethanol] co-treated with zinc protoporphyrin] results in increased expression of CYP2E1 mRNA (PMID 26747958)
- [[[[the compound deficiency co-treated with Blood Glucose deficiency] co-treated with [the compound co-treated with Blood Glucose]] co-treated with Ethanol] co-treated with zinc protoporphyrin] results in increased expression of CYP2E1 protein (PMID 26747958)
- [[[the compound deficiency co-treated with Blood Glucose deficiency] co-treated with [the compound co-treated with Blood Glucose]] co-treated with Ethanol] results in increased expression of CYP2E1 mRNA (PMID 26747958)
- [[[the compound deficiency co-treated with Blood Glucose deficiency] co-treated with [the compound co-treated with Blood Glucose]] co-treated with Ethanol] results in increased expression of CYP2E1 protein (PMID 26747958)
- [[the compound deficiency co-treated with Blood Glucose deficiency] co-treated with [the compound co-treated with Blood Glucose]] results in increased expression of CYP2E1 mRNA (PMID 26747958)
- [[the compound deficiency co-treated with Blood Glucose deficiency] co-treated with [the compound co-treated with Blood Glucose]] results in increased expression of CYP2E1 protein (PMID 26747958)
- zinc protoporphyrin promotes the reaction [[[the compound deficiency co-treated with Blood Glucose deficiency] co-treated with [the compound co-treated with Blood Glucose]] results in increased expression of CYP2E1 mRNA] (PMID 26747958)
- zinc protoporphyrin promotes the reaction [[[the compound deficiency co-treated with Blood Glucose deficiency] co-treated with [the compound co-treated with Blood Glucose]] results in increased expression of CYP2E1 protein] (PMID 26747958)
- [the compound deficiency co-treated with Blood Glucose deficiency co-treated with Particulate Matter] results in increased expression of CYP4F18 mRNA (PMID 33729688)
- [dan-shen root extract co-treated with Andrographis paniculata extract] inhibits the reaction [[the compound deficiency co-treated with Blood Glucose deficiency co-treated with Particulate Matter] results in decreased expression of CYS1 mRNA] (PMID 33729688)
- [the compound deficiency co-treated with Blood Glucose deficiency co-treated with Particulate Matter] results in decreased expression of CYS1 mRNA (PMID 33729688)
- [the compound deficiency co-treated with Blood Glucose deficiency co-treated with Particulate Matter] results in increased expression of CYTIP mRNA (PMID 33729688)
- [the compound deficiency co-treated with Blood Glucose deficiency co-treated with Particulate Matter] results in decreased expression of DBP mRNA (PMID 33729688)
- [the compound deficiency co-treated with Blood Glucose deficiency co-treated with Particulate Matter] results in increased expression of DCP2 mRNA (PMID 33729688)
- [the compound deficiency co-treated with Blood Glucose deficiency co-treated with Particulate Matter] results in increased expression of DCSTAMP mRNA (PMID 33729688)
- [the compound deficiency co-treated with Blood Glucose deficiency co-treated with Particulate Matter] results in increased expression of DCUN1D2 mRNA (PMID 33729688)
- [the compound deficiency co-treated with Blood Glucose deficiency co-treated with Particulate Matter] results in decreased expression of DDC mRNA (PMID 33729688)
- 4-chlorobenzyltetrahydroberberine inhibits the reaction [the compound deficiency results in increased expression of DDIT3 mRNA] (PMID 22226148)
- 4-chlorobenzyltetrahydroberberine inhibits the reaction [the compound deficiency results in increased expression of DDIT3 protein] (PMID 22226148)
- 4-phenylbutyric acid inhibits the reaction [the compound deficiency results in increased expression of DDIT3 protein] (PMID 25450231)
- Ethanol promotes the reaction [[[the compound deficiency co-treated with Blood Glucose deficiency] co-treated with [the compound co-treated with Blood Glucose]] results in increased expression of DDIT3 protein] (PMID 26747958)
- Hemin inhibits the reaction [[[[the compound deficiency co-treated with Blood Glucose deficiency] co-treated with [the compound co-treated with Blood Glucose]] co-treated with Ethanol] results in increased expression of DDIT3 protein] (PMID 26747958)
- Hemin inhibits the reaction [[[the compound deficiency co-treated with Blood Glucose deficiency] co-treated with [the compound co-treated with Blood Glucose]] results in increased expression of DDIT3 protein] (PMID 26747958)
- Nifedipine inhibits the reaction [the compound deficiency results in increased expression of DDIT3 mRNA] (PMID 22226148)
- Nifedipine inhibits the reaction [the compound deficiency results in increased expression of DDIT3 protein] (PMID 22226148)
- [[[the compound deficiency co-treated with Blood Glucose deficiency] co-treated with [the compound co-treated with Blood Glucose]] co-treated with Ethanol] results in increased expression of DDIT3 protein (PMID 26747958)
- [[the compound deficiency co-treated with Blood Glucose deficiency] co-treated with [the compound co-treated with Blood Glucose]] results in increased expression of DDIT3 protein (PMID 26747958)
- zinc protoporphyrin promotes the reaction [[[[the compound deficiency co-treated with Blood Glucose deficiency] co-treated with [the compound co-treated with Blood Glucose]] co-treated with Ethanol] results in increased expression of DDIT3 protein] (PMID 26747958)
- zinc protoporphyrin promotes the reaction [[[the compound deficiency co-treated with Blood Glucose deficiency] co-treated with [the compound co-treated with Blood Glucose]] results in increased expression of DDIT3 protein] (PMID 26747958)
- [the compound deficiency co-treated with Blood Glucose deficiency co-treated with Particulate Matter] results in decreased expression of DDN mRNA (PMID 33729688)

Compound: Oxygen (MeSH D010100)
